Regulon: NtrC regulon
Organism: Shewanella frigidimarina NCIMB 400
Source: RegPrecise 3
Regulator type: Transcription factor
Regulation mode: activator
Size: 5 genes in 3 operons
Method: comparative genomics reconstruction; positions are relative to the first gene's start codon
Biological process: Nitrogen assimilation
Effector: Phosphorylated NtrB, signal histidine kinase
Regulator family: Fis
Regulator locus tag: Sfri_0320
Regulog: NtrC - Shewanellaceae

Regulated operons:
- glnA. Site: TGCACGAGGTTGGTGCA at -197 (score 5.4). Genes: glnA (Sfri_0325): glutamine synthetase, type I.
- glnB-amtB. Site: TGCACCAAAACGATGCA at -183 (score 5.4). Genes: glnB (Sfri_0623): nitrogen regulatory protein P-II 1; amtB (Sfri_0624): ammonium transporter.
- ntrB-ntrC. Sites: CGCACCAAATTGGTGCA at -50 (score 6.1); TGCATCATAATGGTGCA at -37 (score 5.7). Genes: ntrB (Sfri_0321): nitrogen regulation protein; ntrC (Sfri_0320): nitrogen regulation protein NR(I).
